Arid5a (MGI:MGI:2443039)
GO-CAM causal activity model. Organism: Mus musculus.

Annotated activities:
- Arid5a has chromatin binding [direct assay: PMID 21346191]
- Arid5a acts causally upstream of or within positive regulation of transcription by RNA polymerase II [genetic interaction: PMID 21346191]
- Arid5a acts causally upstream of or within chondrocyte differentiation [direct assay: PMID 21346191]
- Arid5a acts causally upstream of or within positive regulation of protein acetylation [direct assay: PMID 21346191]
- Arid5a has transcription factor binding; input Sox9 [physical interaction: PMID 21346191]
Other statements:
- Arid5a (located in nucleus) [direct assay: PMID 21346191]
- Arid5a (part of transcription regulator complex) [physical interaction: PMID 21346191]